(3R)-hydroxybutanoyl-[ACP] (cpd43272) in ModelSEED biochemistry

Formed in:
- NADPH + H+ + 3-oxobutanoyl-[ACP] <=> NADP + (3R)-hydroxybutanoyl-[ACP] (rxn51444)
Consumed in:
- (3R)-hydroxybutanoyl-[ACP] <=> H2O + (2E)-butenoyl-[ACP] (rxn51445)